Curated chemical-gene interactions, Comparative Toxicogenomics Database
Organism: Cavia porcellus

The compound affects the cleavage of protein:
- APP (PMID 15340006)

Compound: Sulindac (MeSH D013467)
